A drug

## Properties
* Formula: C13H18ClN3O4S2
* Exact mass: 379.0427
* Mol weight: 379.89

## Efficacy
* Antihypertensive, Diuretic

## Interactions
* Drug interaction

## Class
* Cardiovascular agent
* DG03231  Antihypertensive
* DG01749  Thiazide diuretic
* DG01690  Sulfonamide diuretic
* DG01749  Thiazide diuretic

Name of this drug: Cyclopenthiazide (JAN/USAN/INN)
KEGG drug D02061
Also called: Navidrex (TN)

## Classification
* Anatomical Therapeutic Chemical (ATC) classification > C CARDIOVASCULAR SYSTEM > C03 DIURETICS > C03A LOW-CEILING DIURETICS, THIAZIDES > C03AA Thiazides, plain > C03AA07 Cyclopenthiazide
* Drug groups > Cardiovascular agent > DG03231  Antihypertensive > DG01749  Thiazide diuretic
* Drug groups > Cardiovascular agent > DG01690  Sulfonamide diuretic > DG01749  Thiazide diuretic

## Comment
* Thiazides
* ATC code: C03AA07

## Cross-references
* CAS: 742-20-1
* PubChem: 7849123
* LigandBox: D02061
* J-GLOBAL: J3.318I
